MDCO-216
Homo sapiens, Comparative Toxicogenomics Database, MeSH C000609591

MDCO-216 results in decreased expression of protein:
- APOE (PMID 27418968)

Interactions in context:
- MDCO-216 promotes the reaction [ABCA1 protein results in increased transport of Cholesterol] (PMID 27418968)

Effects on cell and tissue processes:
- [MDCO-216 affects regulation of lipid metabolic process] which results in decreased abundance of Cholesterol, HDL, in Serum (PMID 27418968)
- [MDCO-216 affects regulation of lipid metabolic process] which results in increased abundance of Triglycerides, in Serum (PMID 27418968)
